SynGO synapse annotation of Psd2
Organism: Mus musculus
Type: Gene Ontology causal activity model
Rationale: Fig9AB shows EFA6C localization in dendrites of Purkinje cells and spines by light microscopy, Fig9D shows postsynaptic localization by immuno-EM, which is verified by subcellular fractionation where EFA6C shows enrichment in the PSD95 fraction (Fig8B). 24/10/2017 Pim - The authors mention "showing strong immunoreactivity in the dendritic spines (sp) having the post-synaptic density (arrows)". The immuno-EM picture is rather vague but staining seems to be more widespread than the PSD itself.. Experimental description: Figure legends "adult mouse cerebellum "
Gene products: Psd2

Annotated activities:
1. activity of Psd2 [cell fractionation, confocal microscopy, electron microscopy, immunodetection assay, qualitative western immunoblotting: PMID 15836626]
   occurs in: postsynapse (part of glutamatergic synapse (part of cerebellum)) [PMID 15836626]